A KEGG ortholog group

Functional classification
  KEGG Orthology (KO) > Not Included in Pathway or Brite > Unclassified: signaling and cellular processes > Cell growth

Name of this ortholog: small acid-soluble spore protein N (minor)
KEGG ortholog K06431
Symbol: sspN

Genes in model organisms
  Bacillus subtilis subsp. subtilis 168: sspN

Cross-references
  COG: COG5859
